Proposed pathway for electron flow to NADP from reduced flavodoxin in H
Helicobacter pylori porCDAB and oorDABC Genes Encode Distinct Pyruvate:Flavodoxin and 2-Oxoglutarate:Acceptor  Oxidoreductases Which Mediate Electron  Transport to NADP. Nicky J. Hughes, et al. J Bacteriol. 1998 Mar;180(5):1119-1128. PMC106998, F6

Proposed pathway for electron flow to NADP from reduced flavodoxin in H. pylori. The proposed flow of electrons generated in the POR reaction from flavodoxin is shown. The reduced flavodoxin in turn donates electrons to NADP via a hypothetical NADP:flavodoxin oxidoreductase (FNO). NADPH then enters the electron transport chain ([e.t.c.]). The acetyl-CoA generated in the POR reaction may enter the reactions of the incomplete TCA cycle found in H. pylori or may generate ATP by substrate level phosphorylation, yielding acetate.
